One subsystem of OptFlux repository model iFap484, a genome-scale metabolic model of Faecalibacterium prausnitzii: 7 reactions and 9 genes.

1. aerobactin transport via ton system (extracellular)
   H+ [extraorganism] + Aerobactin_C22H36N4O13 [boundary] -> H+ [cytosol] + Aerobactin_C22H36N4O13 [extraorganism]
   Genes: FAEPRAA2165_01461 and FAEPRAA2165_02911 and FAEPRAA2165_03107 and FAEPRAA2165_01462 and FAEPRAA2165_01463 and FAEPRAA2165_02910 and FAEPRAA2165_03110 and FAEPRAA2165_01464 and FAEPRAA2165_03108

2. aerobactin transport via ABC system (periplasm)
   ATP_C10H16N5O13P3 [cytosol] + H2O_H2O [cytosol] + Aerobactin_C22H36N4O13 [extraorganism] -> ADP_C10H15N5O10P2 [cytosol] + H+ [cytosol] + Phosphate_H3O4P [cytosol] + Aerobactin_C22H36N4O13 [cytosol]
   Genes: FAEPRAA2165_01461 and FAEPRAA2165_02911 and FAEPRAA2165_03107 and FAEPRAA2165_01462 and FAEPRAA2165_01463 and FAEPRAA2165_02910 and FAEPRAA2165_03110 and FAEPRAA2165_01464 and FAEPRAA2165_03108

3. aerobactin reductase
   Flavin adenine dinucleotide reduced_C27H35N9O15P2 + 2 Aerobactin_C22H36N4O13 -> 2 H+ + Flavin adenine dinucleotide oxidized_C27H33N9O15P2 + 2 Fe2+_Fe + 2 aerobactin minus Fe3_C22H33N4O13  (cytosol)
   Genes: FAEPRAA2165_01461 and FAEPRAA2165_02911 and FAEPRAA2165_03107 and FAEPRAA2165_01462 and FAEPRAA2165_01463 and FAEPRAA2165_02910 and FAEPRAA2165_03110 and FAEPRAA2165_01464 and FAEPRAA2165_03108

4. aerobactin secretion (to periplasm)
   H+ [extraorganism] + aerobactin minus Fe3_C22H33N4O13 [cytosol] -> H+ [cytosol] + aerobactin minus Fe3_C22H33N4O13 [extraorganism]
   Genes: FAEPRAA2165_01461 and FAEPRAA2165_02911 and FAEPRAA2165_03107 and FAEPRAA2165_01462 and FAEPRAA2165_01463 and FAEPRAA2165_02910 and FAEPRAA2165_03110 and FAEPRAA2165_01464 and FAEPRAA2165_03108

5. aerobactin secretion (to extracellular)
   H+ [extraorganism] + aerobactin minus Fe3_C22H33N4O13 [extraorganism] -> H+ [cytosol] + aerobactin minus Fe3_C22H33N4O13 [boundary]
   Genes: FAEPRAA2165_01461 and FAEPRAA2165_02911 and FAEPRAA2165_03107 and FAEPRAA2165_01462 and FAEPRAA2165_01463 and FAEPRAA2165_02910 and FAEPRAA2165_03110 and FAEPRAA2165_01464 and FAEPRAA2165_03108

6. aerobactin reductase
   2 Aerobactin_C22H36N4O13 + Reduced FMN_C17H21N4O9P -> 2 H+ + FMN_C17H21N4O9P + 2 Fe2+_Fe + 2 aerobactin minus Fe3_C22H33N4O13  (cytosol)
   Genes: FAEPRAA2165_01461 and FAEPRAA2165_02911 and FAEPRAA2165_03107 and FAEPRAA2165_01462 and FAEPRAA2165_01463 and FAEPRAA2165_02910 and FAEPRAA2165_03110 and FAEPRAA2165_01464 and FAEPRAA2165_03108

7. aerobactin reductase
   2 Aerobactin_C22H36N4O13 + Reduced riboflavin_C17H22N4O6 -> 2 H+ + Riboflavin_C17H20N4O6 + 2 Fe2+_Fe + 2 aerobactin minus Fe3_C22H33N4O13  (cytosol)
   Genes: FAEPRAA2165_01461 and FAEPRAA2165_02911 and FAEPRAA2165_03107 and FAEPRAA2165_01462 and FAEPRAA2165_01463 and FAEPRAA2165_02910 and FAEPRAA2165_03110 and FAEPRAA2165_01464 and FAEPRAA2165_03108

Subsystem: aerobactin